HSF2 (heat shock transcription factor 2)
Homo sapiens, HTRIdb

Content: experimentally verified transcription factor binding to human genes, grouped by technique and paper

Dnase I Footprinting, PMID 1508207 (1):
- HSPA4 (heat shock protein family A (Hsp70) member 4)
